RHEA:44060: 2-O-sulfo trehalose long-chain-acyltransferase

Enzyme classification: EC 2.3.1.288, 2-O-sulfo trehalose long-chain-acyltransferase
Equation: 2-O-sulfo-alpha,alpha-trehalose + hexadecanoyl-CoA = 2-O-sulfo-2'-O-hexadecanoyl-alpha,alpha-trehalose + CoA
Participants:
- 2-O-sulfo-alpha,alpha-trehalose [α,α-trehalose-2-sulfate(1−)]: CHEBI:60091; formula C12H21O14S, charge -1; SMILES O=S(=O)([O-])O[C@H]1[C@@H](O[C@H]2O[C@H](CO)[C@@H](O)[C@H](O)[C@H]2O)O[C@H](CO)[C@@H](O)[C@@H]1O
- hexadecanoyl-CoA [palmitoyl-CoA(4−)]: CHEBI:57379; formula C37H62N7O17P3S, charge -4; SMILES CCCCCCCCCCCCCCCC(=O)SCCNC(=O)CCNC(=O)[C@H](O)C(C)(C)COP(=O)([O-])OP(=O)([O-])OC[C@H]1O[C@@H](n2cnc3c(N)ncnc32)[C@H](O)[C@@H]1OP(=O)([O-])[O-]
- 2-O-sulfo-2'-O-hexadecanoyl-alpha,alpha-trehalose [SL659]: CHEBI:60092; formula C28H51O15S, charge -1; SMILES CCCCCCCCCCCCCCCC(=O)O[C@H]1[C@@H](O[C@H]2O[C@H](CO)[C@@H](O)[C@H](O)[C@H]2OS(=O)(=O)[O-])O[C@H](CO)[C@@H](O)[C@@H]1O
- CoA [coenzyme A(4−)]: CHEBI:57287; formula C21H32N7O16P3S, charge -4; SMILES CC(C)(COP(=O)([O-])OP(=O)([O-])OC[C@H]1O[C@@H](n2cnc3c(N)ncnc32)[C@H](O)[C@@H]1OP(=O)([O-])[O-])[C@@H](O)C(=O)NCCC(=O)NCCS
Reaction SMILES (left to right): O=S(=O)([O-])O[C@H]1[C@@H](O[C@H]2O[C@H](CO)[C@@H](O)[C@H](O)[C@H]2O)O[C@H](CO)[C@@H](O)[C@@H]1O.CCCCCCCCCCCCCCCC(=O)SCCNC(=O)CCNC(=O)[C@H](O)C(C)(C)COP(=O)([O-])OP(=O)([O-])OC[C@H]1O[C@@H](N2C=NC3=C2N=CN=C3N)[C@H](O)[C@@H]1OP(=O)([O-])[O-]>>CCCCCCCCCCCCCCCC(=O)O[C@H]1[C@@H](O[C@H]2O[C@H](CO)[C@@H](O)[C@H](O)[C@H]2OS(=O)(=O)[O-])O[C@H](CO)[C@@H](O)[C@@H]1O.CC(C)(COP(=O)([O-])OP(=O)([O-])OC[C@H]1O[C@@H](N2C=NC3=C2N=CN=C3N)[C@H](O)[C@@H]1OP(=O)([O-])[O-])[C@@H](O)C(=O)NCCC(=O)NCCS
Status: approved, chemically balanced.
Cross-references: MetaCyc RXN-17318

Enzymes curated in Swiss-Prot (5 proteins, 5 organisms):
- Mycobacterium tuberculosis (strain ATCC 25618 / H37Rv): papA2, Trehalose-2-sulfate acyltransferase PapA2 (P9WIK7; physiological direction left-to-right; experimental; PMID:17592143, PMID:22194604)
- Mycobacterium bovis (strain ATCC BAA-935 / AF2122/97): papA2, Trehalose-2-sulfate acyltransferase PapA2 (Q7TVL3; physiological direction left-to-right; by similarity)
- Mycobacterium bovis (strain BCG / Pasteur 1173P2): papA2, Trehalose-2-sulfate acyltransferase PapA2 (A1KQF4; physiological direction left-to-right; by similarity)
- Mycobacterium tuberculosis (strain ATCC 25177 / H37Ra): papA2, Trehalose-2-sulfate acyltransferase PapA2 (A5U9E9; physiological direction left-to-right; by similarity)
- Mycobacterium tuberculosis (strain CDC 1551 / Oshkosh): papA2, Trehalose-2-sulfate acyltransferase PapA2 (P9WIK6; physiological direction left-to-right; by similarity)

Literature: PMID:17592143, PMID:22194604
